MNXR114942: vitamin K 2,3-epoxidase

Reaction: phylloquinone + a reduced two electron carrier + O2 = 2,3-epoxyphylloquinone + Acceptor + H2O
Not balanced or not checked.
EC numbers: 1.14.99.20 (phylloquinone monooxygenase (2,3-epoxidizing))

The same reaction in each source database:
- MetaCyc 1.14.99.20-RXN: phylloquinone + dioxygen + a reduced two electron carrier => vitamin K 2,3-epoxide + H2O + an oxidized electron carrier
- ModelSEED rxn17131 (vitamin K 2,3-epoxidase; 1.14.99.20-RXN.c; phylloquinone epoxidase; phylloquinone monooxygenase (2,3-epoxidizing); phylloquinone,hydrogen-donor:oxygen oxidoreductase (2,3-epoxidizing); vitamin K epoxidase; vitamin K1 epoxidase): O2 + Vitamin K1 + Donor-H2 = H2O + Vitamin K1 oxide + Acceptor
